Pathway figure: PRV evades the DNA-sensing signaling pathway
Paper: Evasion of the Antiviral Innate Immunity by PRV. Chenlong Wang, et al. Int J Mol Sci. 2024 Dec;25(23). PMC11642419, F3
Possible Homo sapiens genes, matched automatically to the figure's text: UBE3C, CGAS, TOLLIP, IFI16, IRF3, TBK1

Caption: PRV evades the DNA-sensing signaling pathway. Cytoplasmic DNA sensors, such as cGAS and IFI16, recognize viral double-stranded DNA and transmit signals to IRF3, resulting in the production of IFNs. PRV-encoded proteins can target multiple steps within the DNA sensing signaling pathway, effectively inhibiting signal transduction and facilitating immune evasion
